Ligand: ragaglitazar
Type: synthetic organic

Targets:
1. Peroxisome proliferator-activated receptor-α [PPARA] (agonist; pIC50 6.0; human; PMID 12672231)
2. Peroxisome proliferator-activated receptor-γ [PPARG] (agonist, full agonist, non-selective; pIC50 7.0; human; PMID 12672231, 12970088, 15655531)